RHEA:82291: itaconate(in) + ATP + H2O = itaconate(out) + ADP + phosphate + H(+)

Participants:
- itaconate [itaconate(2−)] (inside): CHEBI:17240; formula C5H4O4, charge -2; SMILES C=C(CC(=O)[O-])C(=O)[O-]
- ATP [ATP(4−)]: CHEBI:30616; formula C10H12N5O13P3, charge -4; SMILES Nc1ncnc2c1ncn2[C@@H]1O[C@H](COP(=O)([O-])OP(=O)([O-])OP(=O)([O-])[O-])[C@@H](O)[C@H]1O
- H2O [water]: CHEBI:15377; formula H2O, charge 0; SMILES O
- itaconate [itaconate(2−)] (outside): CHEBI:17240; formula C5H4O4, charge -2; SMILES C=C(CC(=O)[O-])C(=O)[O-]
- ADP [ADP(3−)]: CHEBI:456216; formula C10H12N5O10P2, charge -3; SMILES Nc1ncnc2c1ncn2[C@@H]1O[C@H](COP(=O)([O-])OP(=O)([O-])[O-])[C@@H](O)[C@H]1O
- phosphate [hydrogenphosphate]: CHEBI:43474; formula HO4P, charge -2; SMILES O=P([O-])([O-])O
- H(+) [hydron]: CHEBI:15378; formula H, charge 1; SMILES [H+]
Reaction SMILES (left to right): C=C(CC(=O)[O-])C(=O)[O-].NC1=NC=NC2=C1N=CN2[C@@H]1O[C@H](COP(=O)([O-])OP(=O)([O-])OP(=O)([O-])[O-])[C@@H](O)[C@H]1O.[H]O[H]>>C=C(CC(=O)[O-])C(=O)[O-].NC1=NC=NC2=C1N=CN2[C@@H]1O[C@H](COP(=O)([O-])OP(=O)([O-])[O-])[C@@H](O)[C@H]1O.O=P([O-])([O-])O.[H+]
Status: approved, transport across a membrane, chemically balanced.

Enzymes curated in Swiss-Prot (6 proteins, 6 organisms):
- Homo sapiens (Human): ABCG2, Broad substrate specificity ATP-binding cassette transporter ABCG2 (Q9UNQ0; physiological direction left-to-right; experimental; PMID:38181789)
- Mus musculus (Mouse): Abcg2, Broad substrate specificity ATP-binding cassette transporter ABCG2 (Q7TMS5; physiological direction left-to-right; experimental; PMID:39116875)
- Bos taurus (Bovine): ABCG2, Broad substrate specificity ATP-binding cassette transporter ABCG2 (Q4GZT4; physiological direction left-to-right; by similarity)
- Macaca mulatta (Rhesus macaque): ABCG2, Broad substrate specificity ATP-binding cassette transporter ABCG2 (Q5MB13; physiological direction left-to-right; by similarity)
- Rattus norvegicus (Rat): Abcg2, Broad substrate specificity ATP-binding cassette transporter ABCG2 (Q80W57; physiological direction left-to-right; by similarity)
- Sus scrofa (Pig): ABCG2, Broad substrate specificity ATP-binding cassette transporter ABCG2 (Q8MIB3; physiological direction left-to-right; by similarity)

Literature: PMID:38181789
